Organism: Anoxybacillus flavithermus WK1
Source: RegPrecise 3
Regulator type: RNA regulatory element
Size: 3 genes in 1 operons
Method: comparative genomics reconstruction; positions are relative to the first gene's start codon

Regulated operons:
- infC-rpmI-rplT. Element: GAAACAAGCAGAAGC... at -148 (score 72.9). Genes: infC (Aflv_0522): Translation initiation factor 3; rpmI (Aflv_0523): LSU ribosomal protein L35p; rplT (Aflv_0524): LSU ribosomal protein L20p.

Regulon: L20_leader regulon
Biological process: Ribosome biogenesis
Regulator family: RF00558
Regulog: L20_leader - Bacillales
